MNXR166955: reaction in the MetaNetX namespace

Reaction: H(+) + NADPH + 1-deoxymethyl-3-dehydrosphinganine = NADP(+) + 1-deoxymethyl-sphinganine
Mass and charge balanced.
Compounds:
- H(+) (MNXM1; mnx:PROTON), H, charge 1, SMILES [H+]
- NADPH (MNXM738702; chebi:57783), C21H26N7O17P3, charge -4, SMILES NC(=O)C1=CN([C@@H]2O[C@H](COP(=O)([O-])OP(=O)([O-])OC[C@H]3O[C@@H](N4C=NC5=C4N=CN=C5N)[C@H](OP(=O)([O-])[O-])[C@@H]3O)[C@@H](O)[C@H]2O)C=CC1
- 1-deoxymethyl-3-dehydrosphinganine (MNXM97095; chebi:67177), C17H36NO, charge 1, SMILES CCCCCCCCCCCCCCCC(=O)C[NH3+]
- NADP(+) (MNXM5; chebi:58349), C21H25N7O17P3, charge -3, SMILES NC(=O)C1=CC=C[N+]([C@@H]2O[C@H](COP(=O)([O-])OP(=O)([O-])OC[C@H]3O[C@@H](N4C=NC5=C4N=CN=C5N)[C@H](OP(=O)([O-])[O-])[C@@H]3O)[C@@H](O)[C@H]2O)=C1
- 1-deoxymethyl-sphinganine (MNXM97183; chebi:67108), C17H38NO, charge 1, SMILES CCCCCCCCCCCCCCC[C@@H](O)C[NH3+]

The same reaction in each source database:
- Rhea 34247: 1-deoxymethyl-sphinganine + NADP(+) = 1-deoxymethyl-3-dehydrosphinganine + NADPH + H(+)
